Reaction: CMP (MNXM1103302) + an N-acylsphing-4-enine 1-phosphoethanolamine (MNXM158322) = CDP-ethanolamine (MNXM1103456) + N-Acylsphingosine (MNXM1105908)
Not balanced or not checked.

The same reaction in each source database:
- KEGG: CDP-ethanolamine + N-Acylsphingosine <=> CMP + Ceramide phosphoethanolamine

Names: CDP-ethanolamine:ceramide phosphoethanolaminyltransferase; ceramide phosphoethanolamine synthase
EC numbers: 2.7.8.48 (ceramide phosphoethanolamine synthase)
Source identifiers: KEGG R01503
MetaNetX MNXR191227
